Vitamin E
Oncorhynchus mykiss, Comparative Toxicogenomics Database, MeSH D014810

Interactions in context:
- [Vitamin A co-treated with Cholecalciferol co-treated with Vitamin E co-treated with Ascorbic Acid] inhibits the reaction [[cyhalothrin co-treated with chlorantranilipole] results in increased expression of AFP protein] (PMID 36813254)
- [Vitamin A co-treated with Cholecalciferol co-treated with Vitamin E co-treated with Ascorbic Acid] inhibits the reaction [[cyhalothrin co-treated with chlorantranilipole] results in increased expression of BCL2 protein] (PMID 36813254)
- [Vitamin A co-treated with Cholecalciferol co-treated with Vitamin E co-treated with Ascorbic Acid] inhibits the reaction [[cyhalothrin co-treated with chlorantranilipole] results in decreased expression of CDH1 protein] (PMID 36813254)
- [Vitamin A co-treated with Cholecalciferol co-treated with Vitamin E co-treated with Ascorbic Acid] inhibits the reaction [[cyhalothrin co-treated with chlorantranilipole] results in increased activity of GPT protein] (PMID 36813254)
- [Vitamin A co-treated with Cholecalciferol co-treated with Vitamin E co-treated with Ascorbic Acid] inhibits the reaction [[cyhalothrin co-treated with chlorantranilipole] results in increased expression of MKI67 protein] (PMID 36813254)
- [Vitamin A co-treated with Cholecalciferol co-treated with Vitamin E co-treated with Ascorbic Acid] inhibits the reaction [[cyhalothrin co-treated with chlorantranilipole] results in increased expression of TP53 protein] (PMID 36813254)

Effects on cell and tissue processes:
- [Vitamin A co-treated with Cholecalciferol co-treated with Vitamin E co-treated with Ascorbic Acid] inhibits the reaction [[cyhalothrin co-treated with chlorantranilipole] results in increased alkaline phosphatase activity], in Plasma (PMID 36813254)
- [Vitamin A co-treated with Cholecalciferol co-treated with Vitamin E co-treated with Ascorbic Acid] inhibits the reaction [[[cyhalothrin co-treated with chlorantranilipole] affects cholesterol metabolic process] which results in increased abundance of Cholesterol], in Plasma (PMID 36813254)
- [Vitamin A co-treated with Cholecalciferol co-treated with Vitamin E co-treated with Ascorbic Acid] inhibits the reaction [[[cyhalothrin co-treated with chlorantranilipole] affects cholesterol metabolic process] which results in increased abundance of Cholesterol, HDL], in Plasma (PMID 36813254)
- [Vitamin A co-treated with Cholecalciferol co-treated with Vitamin E co-treated with Ascorbic Acid] inhibits the reaction [[cyhalothrin co-treated with chlorantranilipole] results in increased collagen fibril organization], in Liver (PMID 36813254)
- [Vitamin A co-treated with Cholecalciferol co-treated with Vitamin E co-treated with Ascorbic Acid] inhibits the reaction [[[cyhalothrin co-treated with chlorantranilipole] affects glycogen metabolic process] which results in decreased abundance of Glycogen], in Hepatocytes (PMID 36813254)
- [Vitamin A co-treated with Cholecalciferol co-treated with Vitamin E co-treated with Ascorbic Acid] inhibits the reaction [[cyhalothrin co-treated with chlorantranilipole] results in increased leukocyte migration involved in inflammatory response], in Liver (PMID 36813254)
